MGAT4D (Homo sapiens): relations recorded in Comparative Toxicogenomics Database

MGAT4D is affected by S-(1,2-dichlorovinyl)-L-cysteine [PMID 35811015]; aflatoxin B1 [PMID 30157460]; lipopolysaccharide [PMID 35811015].